C1x-C2x:*-*:C1y+C1z-C5x+C2y; C1y-C5x:*-*:C1x+C1x+O1a-C1x+C2x+O5x; C1z-C2y:O7x-*:C1x+C1y+C1y-C2x+C1y+C1y; O7x-O6a:C1z-*:C7x-C6a
KEGG reaction class RC01623 (atom-type changes at the reaction centre, the different atoms and the matched atoms)

[Substrate-product pairs]
* Gibberellin A29 / Gibberellin A29-catabolite
* Gibberellin A51-catabolite / Gibberellin A51

[Reactions]
* Gibberellin A51 <=> Gibberellin A51-catabolite (R06343)
* Gibberellin A29 <=> Gibberellin A29-catabolite (R06344)

[Pathways]
* Diterpenoid biosynthesis (rn00904)
* Biosynthesis of secondary metabolites (rn01110)

[Orthologs]
* gibberellin 2beta-dioxygenase [EC:1.14.11.13] (K04125)
